(E)-Phenylacetaldoxime + [Reduced NADPH---hemoprotein reductase] + Oxygen <=> 1-aci-Nitro-2-phenylethane + [Oxidized NADPH---hemoprotein reductase] + H2O
KEGG reaction R11738

## Equation
(E)-Phenylacetaldoxime + [Reduced NADPH---hemoprotein reductase] + Oxygen <=> 1-aci-Nitro-2-phenylethane + [Oxidized NADPH---hemoprotein reductase] + H2O

## Compounds
H2O (C00001, H2O)
Oxygen (C00007, O2)
[Reduced NADPH---hemoprotein reductase] (C03024)
[Oxidized NADPH---hemoprotein reductase] (C03161)
(E)-Phenylacetaldoxime (C19714, C8H9NO)
1-aci-Nitro-2-phenylethane (C21623, C8H9NO2)

## Substrate-product pairs
(E)-Phenylacetaldoxime / 1-aci-Nitro-2-phenylethane (RC02452)

## Enzymes
aromatic aldoxime N-monooxygenase (EC 1.14.14.45)

## Comment
the first step of two-step reaction (see R11737, R11738+R11739)

## Cross-references
RHEA: 52199
